Pathway figure: Simplified representation of the biosynthetic pathways of melatonin in plants and animals
Paper: Cardiovascular Benefits of Dietary Melatonin: A Myth or a Reality?. Zukiswa Jiki, et al. Front Physiol. 2018;9:528. PMC5967231, Figure 3
Text mining of the figure suggests these Homo sapiens genes: ASMT, TPH1, AANAT

Caption: Simplified representation of the biosynthetic pathways of melatonin in plants and animals. Tryptophan is the common precursor of melatonin in all species. (A) In plants (green), melatonin is synthesized under two pathways: (1) tryptophan-tryptamine-serotonin-N-acetyl serotonin-melatonin pathway (under normal growth conditions); (2) tryptophan-tryptamine-serotonin-5-methoxytryptamine-melatonin pathway (upon senescence, when plants produce large amounts of serotonin); (B) In animals (red); tryptophan is converted in serotonin via hydroxytryptophan; (C) In both plants and animals (white), melatonin production from serotonin is the same two-step process and includes the conversion of serotonin to N-acetylserotonin by the rate-limiting enzyme AA-NAT (arylalkylamine N-acetyltransferase) also called as serotonin N-acetyltransferase followed by the conversion of N-acetylserotonin to melatonin by acetylserotonin O-methyltransferase. CO2, carbon dioxide; TPH, tryptophan hydroxylase; AAAD, aromatic amino acid decarboxylase; SNAT, serotonin N-acetyltransferase; ASMT, N-acetylserotonin O-methyltransferase; TDC, tryptophan decarboxylase; T5H, tryptamine 5-hydroxylase.
